Data on one enzyme class from the literature (BRENDA)

Harada, H.; Shindo, K.; Iki, K.; Teraoka, A.; Okamoto, S.; Yu, F.; Hattan, J.; Utsumi, R.; Misawa, N.; Appl. Microbiol. Biotechnol. 90, 467-476 (2011) Efficient functional analysis system for cyanobacterial or plant cytochromes P450 involved in sesquiterpene biosynthesis
Organisms: Zingiber zerumbet
Natural substrates and products: alpha-humulene + O2 + [reduced NADPH-hemoprotein reductase] -> 10-hydroxy-alpha-humulene + [oxidized NADPH-hemoprotein reductase] + H2O
Cofactors: cytochrome P450
Metals and ions: Fe2+ (cytochrome P450 enzyme)
Function: evolution (the enzyme belongs to the cytochrome P450 monooxygenases)
Variants: reconstruction of the isoprenoid biosynthetic pathway in Escherichia coli, overview
Cloning: CYP71BA1 expression in Escherichia coli. Co-expression with germacrene A hydroxylase P450NSor CYP110C1 from Nostoc sp. PCC 7120 and the Arabidopsis thaliana ATR2 as well as two corresponding enzymes derived from Zingiber officinale, named ZoRED1 and ZoRED2 from one singel expression plasmid, construction, overview. The co-expression enhances CYP71BA1 expression levels by 1.5-2fold comapred to single heterologous expression

Yu, F.; Okamoto, S.; Harada, H.; Yamasaki, K.; Misawa, N.; Utsumi, R. Zingiber zerumbet CYP71BA1 catalyzes the conversion of ?-humulene to 8-hydroxy-alpha-humulene in zerumbone biosynthesis (2011), Cell. Mol. Life Sci., 68, 1033-1040.
Organisms: Zingiber zerumbet
Natural substrates and products: alpha-humulene + O2 + [reduced NADPH-hemoprotein reductase] -> 10-hydroxy-alpha-humulene + [oxidized NADPH-hemoprotein reductase] + H2O
Substrates and products: alpha-humulene + O2 + [reduced NADPH-hemoprotein reductase] -> 10-hydroxy-alpha-humulene + [oxidized NADPH-hemoprotein reductase] + H2O (CYP71BA1 is a regiospecific cytochrome P450 enzyme; product: GC-MS product analysis)
Cofactors: cytochrome P450
Metals and ions: Fe2+ (cytochrome P450 enzyme)
Function: evolution (the enzyme belongs to the cytochrome P450 monooxygenases)
Source tissue: rhizome (CYP71BA1 transcripts are detected almost exclusively in rhizomes, expression pattern of ZSS1 transcripts during rhizome development)
Variants: metabolic engineering: functional co-expression of a gene cluster encoding four enzymes of the mevalonate pathway, i.e. mevalonate kinase, phosphomevalonate kinase, mevalonate diphosphate decarboxylase, and isopentenyl diphosphate isomerase, with CYP71BA1 and ZSS1, encoding alpha-humulene synthase, in Escherichia coli leading to the production of 10-hydroxy-alpha-humulene in the presence of mevalonate, overview
pH optimum: 8 (assay at)
Temperature optimum: 30 °C (assay at)
Cloning: functional co-expression of CYP71BA1 with Arabidopsis NADPH-dependent P450 reductase in Saccharomyces cerevisiae strain WAT11 microsomes, additional cloning of Arabidopsis thaliana ATR2 and Zingiber zerumbet ZSS1 encoding an alpha-humulene synthase

Okamoto, S.; Yu, F.; Harada, H.; Okajima, T.; Hattan, J.; Misawa, N.; Utsumi, R. A short-chain dehydrogenase involved in terpene metabolism from Zingiber zerumbet (2011), FEBS J., 278, 2892-2900.
Organisms: Zingiber zerumbet
Natural substrates and products: alpha-humulene + O2 + [reduced NADPH-hemoprotein reductase] -> 10-hydroxy-alpha-humulene + [oxidized NADPH-hemoprotein reductase] + H2O
Cofactors: cytochrome P450
Metals and ions: Fe2+ (cytochrome P450 enzyme)
Function: evolution (the enzyme belongs to the cytochrome P450 monooxygenases); metabolism (CYP71BA1 catalyzes the second step of zerumbone biosynthesis)
Source tissue: rhizome (transcripts of ZSS1 and CYP71BA1 encoding the two upstream enzymes of zerumbone biosynthesis are almost exclusively accumulated in rhizomes)

Enzyme: EC 1.14.14.113: alpha-humulene 10-hydroxylase.
Synonyms: alpha-humulene-8-hydoxylase, alpha-humulene-8-hydroxylase, CYP71BA1, EC 1.14.13.150
MetaCyc pathways: zerumbone biosynthesis
Harada 2011, Names used: alpha-humulene-8-hydroxylase; CYP71BA1
Yu 2011, Protein: CYP71BA1 (E3W9C4)
Yu 2011, Names used: CYP71BA1
Okamoto 2011, Protein: gene CYP71BA1
Okamoto 2011, Names used: alpha-humulene-8-hydoxylase; CYP71BA1